MNXR130743: cathepsin E

Reaction: Unknown (MNXM1104963) = DED(EDANS)KPILFFRLGK(Dabcyl)E (MNXM167615) + H2O (WATER)
Not balanced or not checked.
Compounds:
- Unknown (MNXM1104963; sabiorkM:7)
- DED(EDANS)KPILFFRLGK(Dabcyl)E (MNXM167615; sabiorkM:26900)
- H2O (WATER; mnx:WATER), H2O, charge 0, SMILES [H]O[H]
EC numbers: 3.4.23.34 (cathepsin E)

The same reaction in each source database:
- SABIO-RK 11729: H2O + DED(EDANS)KPILFFRLGK(Dabcyl)E = Unknown
